Caption: Proposed halogen reaction cycles involved in the immune defense against pathogens and in the inflammatory process. The amplified reactions of reactive halogen species (RHS), including HOX, OX−, X2, X• and OX• (X = Cl, Br or I), produced by dissociative electron transfer (DET) within the phagosome cause major damage (represented by RX/RNX) to the DNA/RNA/lipids/proteins of phagocytosed pathogens. The immune defence system consists mainly of three components: the H2O2signaling pathway as the trigger, the RHS reaction cycles as the amplifier, and the NO•signaling pathway as the terminator. H2O2 from other intracellular organelles such as mitochondria and peroxisomes can also diffuse across membranes and promote the anti-pathogen activity.
Paper: Reaction Cycles of Halogen Species in the Immune Defense: Implications for Human Health and Diseases and the Pathology and Treatment of COVID-19. Qing-Bin Lu. Cells. 2020 Jun;9(6):1461. PMC7349336, F2
Pathway figure: Proposed halogen reaction cycles involved in the immune defense against pathogens and in the inflammatory process
